Proposed pathway for mEndo V-initiated DNA repair
Incision at hypoxanthine residues in DNA by a mammalian homologue of the Escherichia coli antimutator enzyme endonuclease V. Ane Moe, et al. Nucleic Acids Res. 2003 Jul 15;31(14):3893-3900. PMC167633, F7

Proposed pathway for mEndo V-initiated DNA repair. The proteins believed to be responsible for the different steps are indicated. The repair process is initiated by cleavage at the second phosphodiester bond 3′ to the lesion by mEndo V. The damaged nucleotide is removed by the 3′ mismatch-specific exonucleolytic activity of the apurinic/apyrimidinic endonuclease APE1 (), or alternatively by the 3′ flap-specific activity of Mus81 (). Repair is completed by polymerisation and ligation. Repair synthesis is in red.
